Model showing the molecular mechanism for the upregulation of AMPA receptors in the ACC of IBS animal model
Long-term upregulation of cortical glutamatergic AMPA receptors in a mouse model of chronic visceral pain. Shui-Bing Liu, et al. Mol Brain. 2015;8:76. PMC4653882, Fig. 7

A model showing the molecular mechanism for the upregulation of AMPA receptors in the ACC of IBS animal model. Visceral injuries trigger the release of glutamate in the ACC via ascending visceral pathways. Activation of NMDA receptors lead to calcium fluxes into the postsynaptic membrane. These cause the activation of Ca2+/CaM dependent AC1. Activation of AC1 catalyzes the conversion of ATP to cAMP and activates PKA and downstream signaling pathway, which in turn produces the phosphorylation of the GluA1-containing AMPA receptor at Ser845 site, GluN2B and PKMζ. The phosphorylation of the GluA1 at Ser845 site promotes AMPA receptor trafficking to membrane. Increases in postsynaptic AMPA receptors as well as the enhancement of glutamate release significantly enhance excitatory synaptic transmission in the ACC, and then lead to amplification of chronic visceral pain

Automatic matches of the figure's words to Homo sapiens gene names (unchecked): CREB1, CREB3, ACACA, CREB3L2, ADCY1, CREB3L4, KRIT1, PRKAR2B, CREB5, ATF1, PRKACB, ATF2, CREM, PRKAR2A, CREB3L1, ACACB, PRKACA, PRKAR1A, PRKACG, GRIN2B, PRKAR1B, CREB3L3
